Organism: Homo sapiens
Source: HPA subcellular, additional location

Members (20):
ARL2BP, CEP192, CEP70, CREB1, DIS3L, FAM186B, GLI2, INVS, LGR5, MAL, MAPKAPK2, MTHFR, RTTN, RUVBL2, SRGAP1, SRGAP2, SRGAP2C, SRGAP3, TCEA2, TEK

Category: Basal body;Centrosome